Pathway figure: Proposed metabolic pathway for PSI-7851 and its diastereoisomers
Paper: Mechanism of Activation of PSI-7851 and Its Diastereoisomer PSI-7977. Eisuke Murakami, et al. J Biol Chem. 2010 Nov 5;285(45):34337-34347. PMC2966047, F7
